# ABI3BP
Organism: Homo sapiens
Identifier: Q7Z7G0
Protein name: Target of Nesh-SH3

Regulation collected from pathway and interaction resources:
AR (Androgen receptor) regulates transcription of ABI3BP [HTRIdb; PMID 20610535]
Binding partners, no direction known: ABI3 [HPRD, SPIKE; PMID 11501947, 16189514]; GRB2 [SPIKE; PMID 20936779]

Intercellular roles and location: adhesion, ecm, intracellular, matrix adhesion, secreted